Relations of Homo sapiens AARS2 in PathBank, through Pathway Commons
The pairs below are inferred automatically from reactions and complexes. Any citations are for those, not for the pair itself.

AARS2 catalyses a step that follows the step catalysed by SCLY; SLC1A4 [PMID 11824937].
AARS2 catalyses a step that precedes the step catalysed by ADSL; AK1; AMPD1; APRT; ASNS; DARS1; ENPP1; EPRS1; NARS1; PRPS1L1; SEPHS2.